Text mining of the figure suggests these Homo sapiens genes: ARID1A, AURKA, SMARCA4, RB1
Text mining of the figure suggests these Mus musculus genes: Arid1a, Aurka, 106821731, Smarca4, Rb1

Caption: Synthetic lethal interactions of AURKA with the SNF5 and ARID1A tumor suppressors involve SWI/SNF-mediated transcriptional repression of AURKA. Loss of SNF5 or ARID1A derepresses AURKA transcription, and the elevated AURKA level in rhabdoid tumor (RT) or colorectal cancer (CRC) cells leads to AURKA oncogene addiction. AURKA-addicted RT and CRC cells are highly sensitive to agents targeting AURKA signaling. The synthetic lethal interactions of AURKA with the SMARCA4 and RB1 tumor suppressors involve cellular AURKA dependency. SMARCA4 is likely to play an essential role in centrosome-dependent spindle assembly, while it negatively regulates the centrosome-independent pathway. AURKA is essential in both pathways for spindle assembly. Loss of SMARCA4 drives cells to rely on the centrosome-independent pathway, which creates a cellular dependency on the function of AURKA in spindle assembly. Loss of RB1 primes spindle assembly checkpoint (SAC) activation in cells via E2F-mediated upregulation of the SAC protein MAD2 and microtubule destabilizer STMN1. Active AURKA in RB1-deficient cells mitigates STMN1-induced microtubule destabilization or overrides SAC activation for cell survival.
Paper: Aurora kinase A, a synthetic lethal target for precision cancer medicine. Pui Kei Mou, et al. Exp Mol Med. 2021 May;53(5):835-847. PMC8178373, F2
Pathway figure: Two common mechanisms of aurora kinase A (AURKA) synthetic lethal interactions
